Fah (MGI:MGI:95482)
GO-CAM causal activity model. Organism: Mus musculus.

Annotated activities:
- Fah has fumarylacetoacetase activity; part of L-tyrosine catabolic process [mutant phenotype: PMID 11209059]